# Usf1 (upstream transcription factor 1)

Organism: Mus musculus
Source: TRRUST v2
Content: regulatory links found by sentence-based text mining and checked by hand

Activated targets (16):
- Tnfaip3 (tumor necrosis factor, alpha-induced protein 3): PMID 24487321
- Mt1 (metallothionein 1): PMID 9020035, 11213479
- Apoa5 (apolipoprotein A-V): PMID 15684402
- Bdnf (brain derived neurotrophic factor): PMID 12684442
- Pigr (polymeric immunoglobulin receptor): PMID 9756509
- Ciita (class II transactivator): PMID 9491997
- Fshr (follicle stimulating hormone receptor): PMID 9773974, 11075816
- Pf4 (platelet factor 4): PMID 15187018
- Gata5 (GATA binding protein 5): PMID 22625849
- Fmr1 (fragile X messenger ribonucleoprotein 1): PMID 11058604, 18782566
- Lipe (lipase E, hormone sensitive type): PMID 11812735
- Fasn (fatty acid synthase): PMID 9334210
- Ren1 (renin 1 structural): PMID 11564732
- Col1a1 (collagen, type I, alpha 1): PMID 8999857
- Spp1 (secreted phosphoprotein 1): PMID 12200434
- Pdx1 (pancreatic and duodenal homeobox 1): PMID 8567692

Repressed targets (1):
- Cyp1a1 (cytochrome P450, family 1, subfamily a, polypeptide 1): PMID 9388470

Targets, direction not stated (3):
- Prnd (prion like protein doppel): PMID 16297464
- Ces2c (carboxylesterase 2C): PMID 15283701
- Alx3 (aristaless-like homeobox 3): PMID 23181698
